Pathway: L-lysine biosynthesis via DAP pathway
Organism: Mycobacterium tuberculosis (strain ATCC 25177 / H37Ra)

Class: Amino-acid biosynthesis

Sub-pathway: (S)-tetrahydrodipicolinate from L-aspartate
Step 3 of 4: 4-hydroxy-tetrahydrodipicolinate synthase, gene dapA (MRA_2778), UniProt A5U6A6, EC 4.3.3.7
  L-aspartate 4-semialdehyde + pyruvate = (2S,4S)-4-hydroxy-2,3,4,5-tetrahydrodipicolinate + H2O + H(+) [RHEA:34171]
  Location: Cytoplasm
  Evidence for the pathway: by sequence model
Step 4 of 4: 4-hydroxy-tetrahydrodipicolinate reductase, gene dapB (MRA_2798), UniProt A5U6C6, EC 1.17.1.8
  (S)-2,3,4,5-tetrahydrodipicolinate + NAD(+) + H2O = (2S,4S)-4-hydroxy-2,3,4,5-tetrahydrodipicolinate + NADH + H(+) [RHEA:35323]
  (S)-2,3,4,5-tetrahydrodipicolinate + NADP(+) + H2O = (2S,4S)-4-hydroxy-2,3,4,5-tetrahydrodipicolinate + NADPH + H(+) [RHEA:35331]
  Location: Cytoplasm
  Function: Catalyzes the conversion of 4-hydroxy-tetrahydrodipicolinate (HTPA) to tetrahydrodipicolinate.
  Evidence for the pathway: by sequence model

Sub-pathway: DL-2,6-diaminopimelate from LL-2,6-diaminopimelate
Step 1 of 1: Diaminopimelate epimerase, gene dapF (MRA_2753), UniProt A5U678, EC 5.1.1.7
  (2S,6S)-2,6-diaminopimelate = meso-2,6-diaminopimelate [RHEA:15393]
  Location: Cytoplasm
  Evidence for the pathway: by sequence model
